# (-)-stepholidine
Type: natural product

Targets:
- D1 receptor [DRD1] (antagonist; pKi 8.3; human; PMID 25231919)
- D2 receptor [DRD2] (antagonist; pKi 7.9; human; PMID 25231919)
- D5 receptor [DRD5] (antagonist; pKi 8.2; human; PMID 25231919)